Regulon: TreR regulon
Species: Chromobacterium violaceum ATCC 12472
Database: RegPrecise 3
Biological process: Trehalose utilization
Effector: Trehalose
Regulator family: GntR/Others
Regulator locus tag: CV3302
Regulog: TreR - Various betaproteobacteria
Regulator type: Transcription factor
Regulation mode: repressor
Size: 3 genes in 1 operons
Method: comparative genomics reconstruction; positions are relative to the first gene's start codon

Regulated operons:
- treP-treA-lamB. Sites: AACTCGTACAGACGAGTG at -146 (score 4.7); AACTTGTATGTACAAGTT at -122 (score 6.5). Genes: treP (CV3300): PTS system, trehalose-specific IIB component (EC 2.7.1.69) / PTS system, trehalose-specific IIC component (EC 2.7.1.69); treA (CV3299): Trehalose-6-phosphate hydrolase (EC 3.2.1.93); lamB (CV3298): Predicted trehalose-specific porin.
